# CDC23
Type: protein
Organism: Homo sapiens
Identifier: Q9UJX2
Protein name: Cell division cycle protein 23 homolog

Curated causal relations that act on it:
- CDK1 (Cyclin-dependent kinase 1) up-regulates CDC23 by phosphorylation at Thr565 (NQGETPTtEVPAPFF).
  Evidence (PMID 14657031; Homo sapiens): Apc activation is thought to depend on apc phosphorylation and cdc20 binding. We have identified 43 phospho_sites on apc of which at least 34 are mitosis specific. Of these, 32 sites are clustered in parts of apc1 and the tetratricopeptide repeat (tpr) subunits cdc27, cdc16, cdc23 and apc7. In vitro, at least 15 of the mitotic phospho_sites can be generated by cyclin_dependent kinase 1 (cdk1), and 3 by polo_like kinase 1 (plk1). Apc phosphorylation by cdk1, but not by plk1, is sufficient for increased cdc20 binding and apc activation